Galactose metabolism in Neurospora crassa (strain ATCC 24698 / 74-OR23-1A / CBS 708.71 / DSM 1257 / FGSC 987)

Class: Carbohydrate metabolism

Member: Galactose-1-phosphate uridylyltransferase, gene gal-7, UniProt Q7RYE7, EC 2.7.7.12
  alpha-D-galactose 1-phosphate + UDP-alpha-D-glucose = alpha-D-glucose 1-phosphate + UDP-alpha-D-galactose [RHEA:13989]
  Cofactors: Zn(2+)
